Regulon: NtcB regulon
Species: Microcystis aeruginosa NIES-843
Database: RegPrecise 3
Biological process: Nitrogen assimilation
Effector: Nitrite
Regulator family: LysR
Regulator locus tag: MAE_09380
Regulog: NtcB - Cyanobacteria
Regulator type: Transcription factor
Regulation mode: activator (repressor)
Size: 7 genes in 4 operons
Method: comparative genomics reconstruction; positions are relative to the first gene's start codon

Regulated operons:
Operon nirA
  Site: ATGCACTTACTGCAT at -241 (score 4.6)
  nirA (MAE_18410): ferredoxin--nitrite reductase
Operon nrtA-nrtB-nrtC-nrtD
  Site: ATGCTTTTATGACAT at -395 (score 3.7)
  nrtA (MAE_14800): nitrate/nitrite ABC transport system, substrate-binding protein
  nrtB (MAE_14790): nitrate/nitrite ABC transport system, permease protein
  nrtC (MAE_14780): nitrate/nitrite ABC transport system, ATP-binding protein
  nrtD (MAE_14770): nitrate/nitrite ABC transport system, ATP-binding protein
Operon narB
  Site: ATGCGCGATTTGCAT at -140 (score 4)
  narB (MAE_53960): nitrate reductase
Operon psbJ
  Site: ATGCAGTTTATTCAA at -193 (score 4.2)
  psbJ (MAE_33000): photosystem II protein J
